MNXR195768: 2-Hydroxy-2-hydropyrone-4,6-dicarboxylate lyase (decyclizing)

Reaction: 4-Carboxy-2-hydroxymuconate semialdehyde = 4-carboxy-2-hydroxymuconate semialdehyde hemiacetal
Mass and charge balanced.
Compounds:
- 4-Carboxy-2-hydroxymuconate semialdehyde (MNXM1368705; seedM:cpd02734), C7H4O6, charge -2, SMILES O=CCC(=CC(=O)C(=O)[O-])C(=O)[O-]
- 4-carboxy-2-hydroxymuconate semialdehyde hemiacetal (MNXM2943; chebi:61985), C7H4O6, charge -2, SMILES O=C([O-])C1=CC(O)OC(C(=O)[O-])=C1
EC numbers: 5.5.1.1 (muconate cycloisomerase)

The same reaction in each source database:
- ModelSEED rxn03097 (2-Hydroxy-2-hydropyrone-4,6-dicarboxylate lyase (decyclizing); R04489): 2-Hydroxy-2-hydropyrone-4,6-dicarboxylate = 4-Carboxy-2-hydroxymuconate semialdehyde
